Proposed pathways through which ethanol administration elicits alterations in cytokine gene expression
Male adolescent rats display blunted cytokine responses in the CNS after acute ethanol or lipopolysaccharide exposure. Tamara L. Doremus-Fitzwater, et al. Physiol Behav. ;148:131-144. PMC4552335, F6

Proposed pathways through which ethanol administration elicits alterations in cytokine gene expression. (A) Bacterial infection induced by administration of lipopolysaccharide (LPS) stimulates an immune response via activation of the TLR4/CD14 receptor complex. In the resting state IκBα binds to NF-κB, thus keeping NF-κB inactive and sequestered in the cytoplasm. Once LPS binds to TLR4s, a signaling cascade is induced that results in activation of the IKK complex. The IKK complex then phosphorylates IκBα, which liberates NF-κB and allows NF-κB to translocate to the nucleus where it activates gene transcription. Ultimately, cytokines including IL-1, IL-6, and TNFα are produced by this NF-κB activation. Additionally, NF-κB activation leads to increased expression of IκBα, with newly synthesized IκBα then binding to NF-κB and suppressing further activation of this pathway. (B) Ethanol delivered via the intragastric (i.g.) or intraperitoneal (i.p.) routes is believed to activate the TLR4 signaling pathway. Ethanol’s actions on opioid peptides and damage-associated molecular pattern molecules (DAMPs) are considered likely mechanisms by which ethanol would stimulate TLR4s. (C) In the case of i.g. administered ethanol, another possible mechanism leading to TLR4 activation is via bacterial translocation in the gut. Under normal healthy conditions, mucosal membranes of the gastrointestinal tract create a physical barrier that contains bacteria within the gut and intestines. Other physiological processes also keep bacteria within the GI tract at bay. Ethanol has been shown to impair these defense mechanisms, with ethanol promoting bacterial growth/accumulation within the gut and increasing intestinal permeability. The latter of these ethanol effects may then allow bacteria to “leak” from the gut to the liver and general circulation, thereby activating the TLR4 pathway.

Text mining of the figure suggests these Homo sapiens genes: HMGB1, TLR4, CD14
